Pathway figure: Relationships among miRNAs and canonical Wnt signaling, metastasis, and tumor-initiating cells
Paper: MicroRNAs in the etiology of colorectal cancer: pathways and clinical implications. Ashlee M. Strubberg, et al. Dis Model Mech. 2017 Mar 1;10(3):197-214. PMC5374322, F3
Text mining of the figure suggests these Homo sapiens genes: LGR5, LGR4, LRP5, LRP6, GSK3B, TCF7L2, CTNNB1, IGF2BP1, NUMB, HMGA2, ASCL2

Caption: Relationships among miRNAs and canonical Wnt signaling, metastasis, and tumor-initiating cells. The canonical Wnt signaling pathway is activated via Wnt and R-spondin interaction with Frizzled (FZD) receptors together with LRP5/LRP6 co-receptors and LGR4/LGR5 co-activators (depicted at the top of the figure). This causes inhibition of the APC-Axin-GSK3β complex, leading to the stabilization of β-catenin, which interacts with TCF7L2 (previously TCF4; shown in orange). This triggers the transcriptional activation of target genes. This pathway also enhances a stem cell phenotype in intestinal epithelial cells and drives metastasis of tumor-initiating cells (TICs). Several miRNAs directly modulate canonical Wnt signaling or other effectors, such as NUMB, NOTCH and ASCL2. Oncogenic miRNAs are depicted in blue, tumor-suppressive miRNAs in red. Direct relationships are shown with solid lines, indirect relationships with dotted lines. Official human gene symbols and full names: RSPO1-RSPO4, R-spondin 1-4; FZD1-FZD10, frizzled class receptor 1-10; LRP5/6, LDL receptor related protein 5/6; LGR4/5, leucine-rich repeat containing G protein-coupled receptor 4/5; SNAI1, Snail family transcriptional repressor 1; NUMB, endocytic adaptor protein; APC, adenomatous polyposis coli or Wnt signaling pathway regulator; AXIN1/2, axin 1/2 ; GSK3B, glycogen synthase kinase 3 beta; TCF7L2, transcription factor 7 like 2 (previously TCF4); CTNNB1, β-catenin; ZEB1, zinc finger E-box binding homeobox 1; LIN28A and LIN28B, lineage-28; IGF2BP1, insulin-like growth factor 2 mRNA binding protein 1; HMGA2, high mobility group AT-hook 2; ASCL2, achaete-scute family bHLH transcription factor 2.
